Possible Homo sapiens genes, matched automatically to the figure's text: GHRL, MSMP, PCSK1, MBOAT4

Caption: Ghrelin biosynthetic pathway. Ghrelin is synthesized as a 117-amino acid precursor, preproghrelin, containing a signal peptide, the 28-amino acid ghrelin sequence, and a 66-amino acid C-terminal peptide. The signal peptide is cotranslationally cleaved, releasing the 94-amino acid proghrelin into the lumen of the endoplasmic reticulum (ER). Attachment of the octanoate group to Ser3 of proghrelin occurs in the ER and is catalyzed by GOAT. In secretory granules, prohormone convertase 1/3 (PC1/3) then cleaves at the C-terminus of acyl proghrelin to give the mature acyl ghrelin.
Paper: Ghrelin O-Acyltransferase Assays and Inhibition. Martin S. Taylor, et al. Methods Enzymol. ;514:205-228. PMC3763810, F1
Pathway figure: Ghrelin biosynthetic pathway
